EC 2.7.1.1: hexokinase (BRENDA) (part 17 of 17)
Reaction: ATP + D-hexose = ADP + D-hexose 6-phosphate

Protein in Schizosaccharomyces pombe PB003: hxk1 (Q09756) (hexokinase 1) [Petit 1996]
Substrates and products in Schizosaccharomyces pombe PB003: D-fructose + ATP -> ADP + D-fructose 6-phosphate (higher activity than with glucose or mannose) [Petit 1996]; D-glucose + ATP -> ADP + D-glucose 6-phosphate (11% of the activity with fructose) [Petit 1996]; D-mannose + ATP -> ADP + D-mannose 6-phosphate (23% of the activity with fructose) [Petit 1996]

Protein in Schizosaccharomyces pombe PB004: hxk2 (P50521) (hexokinase 2) [Petit 1996]
Substrates and products in Schizosaccharomyces pombe PB004: D-fructose + ATP -> ADP + D-fructose 6-phosphate (higher activity than with glucose or mannose) [Petit 1996]; D-glucose + ATP -> ADP + D-glucose 6-phosphate (59% of the activity with fructose) [Petit 1996]; D-mannose + ATP -> ADP + D-mannose 6-phosphate (42% of the activity with fructose) [Petit 1996]

Protein in Macaca fascicularis: studied in [Sorenson 2007]
Source tissue in Macaca fascicularis: adenohypophysis (in addition to gonadotropes the enzyme is observed in a subpopulation of corticotropes and tyrotropes) [Sorenson 2007]; corticotropic cell (a subpopulation of) [Sorenson 2007]; gonadotrophic cell (predominant cell type expressing glucokinase) [Sorenson 2007]

Protein in Yarrowia lipolytica: hxk1 (O74996) [Lazar 2014]
Function in Yarrowia lipolytica: physiological function (Overexpression of the HXK1 gene leads to increased hexokinase activity (6.5-12 times higher), a pronounced reduction in cell filamentation in overexpressing strains grown in fructose-based media, and improved biomass production. All overexpressing strains show improved lipid yield and production when grown on fructose, although th eeffect is strain-dependent (23-55% improvement)) [Lazar 2014]
Application in Yarrowia lipolytica: synthesis (overexpression of HXK1 in a highly modified strain of Yarrowia lipolytica W29 engineered to optimize oil production, combined with Saccharomyces cerevisiae invertase gene expression. For the recombinant strain, sucrose is a better substrate than either of its building blocks, glucose or fructose. Over its 96 h of growth in the bioreactors, this strain produces 9.15g/l of lipids, yielding 0.262g/g of biomass) [Lazar 2014]
Names used in Yarrowia lipolytica: Hxk1 [Lazar 2014]

Protein in Thermus thermophilus DSM 579: TTHA0299 (Q5SLJ4) [Nakamura 2012b]
Substrates and products in Thermus thermophilus DSM 579: ATP + D-glucose -> ADP + D-glucose 6-phosphate [Nakamura 2012b]; ATP + D-mannose -> ADP + D-mannose 6-phosphate [Nakamura 2012b]; the enzyme shows little catalytic capacity for galactose and fructose [Nakamura 2012b]

Protein in Schizosaccharomyces pombe NCYC 132S2-2: 2 isozymic forms [Tsai 1998]
Natural substrates and products in Schizosaccharomyces pombe NCYC 132S2-2: D-glucose + ATP -> D-glucose 6-phosphate + ADP (enzyme of the glucose-phosphate branch of the oxidative pentose phosphate pathway) [Tsai 1998]
Substrates and products in Schizosaccharomyces pombe NCYC 132S2-2: D-glucose + ATP -> ADP + D-glucose 6-phosphate [Tsai 1998]

Protein in Helicoverpa armigera: A0A0P0I1H5 [Lin 2016]
Function in Helicoverpa armigera: physiological function (downregulation of activity reduces cell viability and delays pupaldevelopment by reducing metabolic activity and increasing reactive oxygen species activity. The transcription factors CREB, c-Myc, and POU are specifically binding the hexokinase gene promoter and regulating its activity. POU and c-Myc are specific transcription factors for hexokinase expression, whereas CREB is nonspecific. Low ecdysone levels in diapause-destined individuals lead to low POU and c-Myc expression levels, ultimately repressing hexokinase expression and inducing entry into diapause or lifespan extension) [Lin 2016]
Source tissue in Helicoverpa armigera: pupa (expression and activity levels are significantly increased in nondiapause-destined pupae compared with those of diapause-destined pupae) [Lin 2016]

Protein in Marmota monax: as a model of hepatocellular carcinoma [Kuang 2006]
Source tissue in Marmota monax: liver (the Marmota monax model of hepatocellular carcinoma has significantly increased levels of hexokinase in the livers compared to age-matching healthy animals) [Kuang 2006]

Protein in no activity in Sus scrofa: sperm [Fernandez-Novell 2004]

Protein in Moniliella megachiliensis SN-G42: and strain 124A [Sawada 2009]

Protein in Vitis vinifera cv. Cabernet Sauvignon: studied in [Zhang 2014b]

Protein in Fusarium graminearum ATCC MYA-4620: I1RAH1 (i.e. Fusarium graminearum) [Zhang 2016]

References:
[Tsai 1998] Tsai, C.S.; Chen, Q. Purification and kinetic characterization of hexokinase and glucose-6-phosphate dehydrogenase from Schizosaccharomyces pombe (1998), Biochem. Cell Biol., 76, 107-113.
[Petit 1996] Petit, T.; Blazquez, M.A.; Gancedo, C. Schizosaccharomyces pombe possesses an unusual and a conventional hexokinase: Biochemical and molecular characterization of both hexokinases (1996), FEBS Lett., 378, 185-189.
[Fernandez-Novell 2004] Fernandez-Novell, J.M.; Ballester, J.; Medrano, A.; Otaegui, P.J.; Rigau, T.; Guinovart, J.J.; Rodriguez-Gil, J.E. The presence of a high-Km hexokinase activity in dog, but not in boar, sperm (2004), FEBS Lett., 570, 211-216.
[Kuang 2006] Kuang, Y.; Schomisch, S.J.; Chandramouli, V.; Lee, Z. Hexokinase and glucose-6-phosphatase activity in woodchuck model of hepatitis virus-induced hepatocellular carcinoma (2006), Comp. Biochem. Physiol. C, 143C, 225-231.
[Sorenson 2007] Sorenson, R.L.; Stout, L.E.; Brelje, T.C.; Jetton, T.L.; Matschinsky, F.M. Immunohistochemical evidence for the presence of glucokinase in the gonadotropes and thyrotropes of the anterior pituitary gland of rat and monkey (2007), J. Histochem. Cytochem., 55, 555-566.
[Sawada 2009] Sawada, K.; Taki, A.; Yamakawa, T.; Seki, M. Key role for transketolase activity in erythritol production by Trichosporonoides megachiliensis SN-G42 (2009), J. Biosci. Bioeng., 108, 385-390.
[Lin 2016] Lin, X.W.; Xu, W.H. Hexokinase is a key regulator of energy metabolism and ROS activity in insect lifespan extension (2016), Aging, 8, 245-259.
[Lazar 2014] Lazar, Z.; Dulermo, T.; Neuveglise, C.; Crutz-Le Coq, A.M.; Nicaud, J.M. Hexokinase - A limiting factor in lipid production from fructose in Yarrowia lipolytica (2014), Metab. Eng., 26, 89-99.
[Zhang 2014b] Zhang, Y.; Zhen, L.; Tan, X.; Li, L.; Wang, X. The involvement of hexokinase in the coordinated regulation of glucose and gibberellin on cell wall invertase and sucrose synthesis in grape berry (2014), Mol. Biol. Rep., 41, 7899-7910.
[Nakamura 2012b] Nakamura, T.; Kashima, Y.; Mine, S.; Oku, T.; Uegaki, K. Characterization and crystal structure of the thermophilic ROK hexokinase from Thermus thermophilus (2012), J. Biosci. Bioeng., 114, 150-154 .
[Zhang 2016] Zhang, L.; Li, B.; Zhang, Y.; Jia, X.; Zhou, M. Hexokinase plays a critical role in deoxynivalenol (DON) production and fungal development in Fusarium graminearum (2016), Mol. Plant Pathol., 17, 16-28 .